# GDP-D-mannose + G00003 <=> GDP + G00004
KEGG reaction R05973

Equation:
GDP-D-mannose + G00003 <=> GDP + G00004

Pathways:
- N-Glycan biosynthesis (map00510)
- Various types of N-glycan biosynthesis (map00513)
- Metabolic pathways (map01100)

Modules:
- N-glycan precursor biosynthesis (M00055)

Enzymes:
- GDP-Man:Man1GlcNAc2-PP-dolichol alpha-1,3-mannosyltransferase (EC 2.4.1.132)

Orthologs:
- alpha-1,3/alpha-1,6-mannosyltransferase (ALG2, K03843): human ALG2; budding yeast ALG2; Arabidopsis AT1G78800

Comment:
- Same as: R05002

Cross-references:
- RHEA: 29518
